Transport in Thermotoga maritima MSB8
Subsystem of iLJ478, a genome-scale metabolic model of Thermotoga maritima MSB8. It holds 64 reactions and 97 genes.

reaction | equation | compartment | EC | gene rule | PMID
Acetate reversible transport via proton symport | Acetate [extracellular space] + H+ [extracellular space] <=> Acetate [cytosol] + H+ [cytosol] | several | - | - | -
CO2 transporter via diffusion | CO2 [extracellular space] <=> CO2 [cytosol] | several | - | S_0001 | -
L-arabinose transport via ABC system | L-Arabinose [extracellular space] + ATP [cytosol] + H2O [cytosol] => ADP [cytosol] + L-Arabinose [cytosol] + H+ [cytosol] + Phosphate [cytosol] | several | 3.6.3.17 | - | -
Cytosine transport in via proton symport | Cytosine [extracellular space] + H+ [extracellular space] => Cytosine [cytosol] + H+ [cytosol] | several | - | - | -
Oligo-cellulose (6) transport via ABC system | ATP [cytosol] + Cellulose (n=6 repeating units) [extracellular space] + H2O [cytosol] => ADP [cytosol] + Cellulose (n=6 repeating units) [cytosol] + H+ [cytosol] + Phosphate [cytosol] | several | - | TM1226 and TM1222 and TM1221 and TM1220 and TM1219 | -
Oligo-cellulose transport via ABC system | ATP [cytosol] + Cellulose (n=4 repeating units) [extracellular space] + H2O [cytosol] => ADP [cytosol] + Cellulose (n=4 repeating units) [cytosol] + H+ [cytosol] + Phosphate [cytosol] | several | - | TM1226 and TM1222 and TM1221 and TM1220 and TM1219 | -
Cellobiose transport via ATP transporter | ATP [cytosol] + Cellobiose [extracellular space] + H2O [cytosol] => ADP [cytosol] + Cellobiose [cytosol] + H+ [cytosol] + Phosphate [cytosol] | several | - | (TM0031 and TM0030 and TM0029 and TM0028 and TM0027) or (TM1226 and TM1222 and TM1221 and TM1220 and TM1219) | -
L-alanine transport via ABC system | L-Alanine [extracellular space] + ATP [cytosol] + H2O [cytosol] => ADP [cytosol] + L-Alanine [cytosol] + H+ [cytosol] + Phosphate [cytosol] | several | - | TM1139 and TM1138 and TM1136 and TM1135 and TM1137 | -
Fructose transport via ATP transporter | ATP [cytosol] + D-Fructose [extracellular space] + H2O [cytosol] => ADP [cytosol] + D-Fructose [cytosol] + H+ [cytosol] + Phosphate [cytosol] | several | - | - | -
H2O transport via diffusion | H2O [extracellular space] <=> H2O [cytosol] | several | - | S_0001 | -
Iron (III) transport via ABC system | ATP [cytosol] + Iron (Fe3+) [extracellular space] + H2O [cytosol] => ADP [cytosol] + Iron (Fe3+) [cytosol] + H+ [cytosol] + Phosphate [cytosol] | several | 3.6.3.30 | (TM0191 and TM0189 and TM0190) or (TM0078 and TM0080 and TM0079) | -
H2s transport (diffusion) | Hydrogen sulfide [cytosol] <=> Hydrogen sulfide [extracellular space] | several | - | S_0001 | -
Hydrogen transport | Hydrogen [cytosol] <=> Hydrogen [extracellular space] | several | - | - | -
Glucomannan transport via ABC system | ATP [cytosol] + Glucomannan (n=6 repeat units, glc beta-1,4 man) [extracellular space] + H2O [cytosol] => ADP [cytosol] + Glucomannan (n=6 repeat units, glc beta-1,4 man) [cytosol] + H+ [cytosol] + Phosphate [cytosol] | several | - | TM1746 and TM1747 and TM1748 and TM1749 and TM1750 | -
Glucomannan transport via ABC system | ATP [cytosol] + Glucomannan (n=4 repeat units, glc beta-1,4 man) [extracellular space] + H2O [cytosol] => ADP [cytosol] + Glucomannan (n=4 repeat units, glc beta-1,4 man) [cytosol] + H+ [cytosol] + Phosphate [cytosol] | several | - | TM1746 and TM1747 and TM1748 and TM1749 and TM1750 | -
Galactomannan transport via ABC system | ATP [cytosol] + Galactomannan(n=6 repeat units mannose, alpha-1,4 man) [extracellular space] + H2O [cytosol] => ADP [cytosol] + Galactomannan(n=6 repeat units mannose, alpha-1,4 man) [cytosol] + H+ [cytosol] + Phosphate [cytosol] | several | - | TM1746 and TM1747 and TM1748 and TM1749 and TM1750 | -
Galactomannan transport via ABC system | ATP [cytosol] + Galactomannan(n=4 repeat units mannose, alpha-1,4 man) [extracellular space] + H2O [cytosol] => ADP [cytosol] + Galactomannan(n=4 repeat units mannose, alpha-1,4 man) [cytosol] + H+ [cytosol] + Phosphate [cytosol] | several | - | TM1746 and TM1747 and TM1748 and TM1749 and TM1750 | -
L lactate reversible transport via proton symport | H+ [extracellular space] + L-Lactate [extracellular space] => H+ [cytosol] + L-Lactate [cytosol] | several | - | - | -
D-galactose transport via ABC system | ATP [cytosol] + D-Galactose [extracellular space] + H2O [cytosol] => ADP [cytosol] + D-Galactose [cytosol] + H+ [cytosol] + Phosphate [cytosol] | several | 3.6.3.17 | TM1204 and TM1203 and TM1202 | -
D-glucose transport via ABC system | ATP [cytosol] + D-Glucose [extracellular space] + H2O [cytosol] => ADP [cytosol] + D-Glucose [cytosol] + H+ [cytosol] + Phosphate [cytosol] | several | 3.6.3.17 | TM1204 and TM1203 and TM1202 | -
Mannose transport via ABC transporter | ATP [cytosol] + H2O [cytosol] + D-Mannose [extracellular space] => ADP [cytosol] + H+ [cytosol] + D-Mannose [cytosol] + Phosphate [cytosol] | several | - | - | -
L-leucine transport via ABC system | ATP [cytosol] + H2O [cytosol] + L-Leucine [extracellular space] => ADP [cytosol] + H+ [cytosol] + L-Leucine [cytosol] + Phosphate [cytosol] | several | - | TM1139 and TM1138 and TM1136 and TM1135 and TM1137 | -
L-isoleucine transport via ABC system | ATP [cytosol] + H2O [cytosol] + L-Isoleucine [extracellular space] => ADP [cytosol] + H+ [cytosol] + L-Isoleucine [cytosol] + Phosphate [cytosol] | several | - | TM1139 and TM1138 and TM1136 and TM1135 and TM1137 | -
Sodium transport (uniport) | Sodium [extracellular space] => Sodium [cytosol] | several | - | - | -
Glucan transport via ATP transporter | ATP [cytosol] + Beta-1,3/1,4-glucan (Barley, n=6, Glc beta1->3,4 Glc) [extracellular space] + H2O [cytosol] => ADP [cytosol] + Beta-1,3/1,4-glucan (Barley, n=6, Glc beta1->3,4 Glc) [cytosol] + H+ [cytosol] + Phosphate [cytosol] | several | - | TM0300 and TM0301 and TM0302 and TM0303 and TM0304 | -
Glucan transport via ATP transporter | ATP [cytosol] + Beta-1,3/1,4-glucan (Barley, n=4, Glc beta1->3,4 Glc) [extracellular space] + H2O [cytosol] => ADP [cytosol] + Beta-1,3/1,4-glucan (Barley, n=4, Glc beta1->3,4 Glc) [cytosol] + H+ [cytosol] + Phosphate [cytosol] | several | - | TM0300 and TM0301 and TM0302 and TM0303 and TM0304 | -
Laminoribiose transport via ABC-transporter | ATP [cytosol] + H2O [cytosol] + Laminaribiose [extracellular space] => ADP [cytosol] + H+ [cytosol] + Laminaribiose [cytosol] + Phosphate [cytosol] | several | - | (TM0031 and TM0030 and TM0029 and TM0028 and TM0027) or (TM1204 and TM1203 and TM1202) | -
Sn-Glycerol 3-phosphate transport via ABC system | ATP [cytosol] + Glycerol 3-phosphate [extracellular space] + H2O [cytosol] => ADP [cytosol] + Glycerol 3-phosphate [cytosol] + H+ [cytosol] + Phosphate [cytosol] | several | 3.6.3.20 | TM1121 and TM1120 and TM1122 | -
Maltotriose transport via ABC system | ATP [cytosol] + H2O [cytosol] + Maltotriose [extracellular space] => ADP [cytosol] + H+ [cytosol] + Maltotriose [cytosol] + Phosphate [cytosol] | several | 3.6.3 | (TM1839 and TM_1837 and TM1836) or (TM1204 and TM1203 and TM1202) | -
Bicarbonate transport via ABC | ATP [cytosol] + H2O [cytosol] + Bicarbonate [extracellular space] => ADP [cytosol] + H+ [cytosol] + Bicarbonate [cytosol] + Phosphate [cytosol] | several | - | TM0202 and TM0204 and TM0203 | -
Glycerol transport via channel | Glycerol [extracellular space] => Glycerol [cytosol] | several | - | TM1429 | -
Melibiose transport via ABC system (import) | ATP [cytosol] + H2O [cytosol] + Melibiose [extracellular space] => ADP [cytosol] + H+ [cytosol] + Melibiose [cytosol] + Phosphate [cytosol] | several | - | TM1204 and TM1203 and TM1202 | -
Oxalate transport in via proton symport | H+ [extracellular space] + Oxalate [extracellular space] => H+ [cytosol] + Oxalate [cytosol] | several | - | - | -
Magnesium transport in/out via permease (no H+) | Magnesium [cytosol] <=> Magnesium [extracellular space] | several | - | TM1161 or TM0561 | -
Ammonia reversible transport | Ammonium [extracellular space] <=> Ammonium [cytosol] | several | - | TM0402 | -
Inositol transport in via ABC transport | ATP [cytosol] + H2O [cytosol] + Myo-Inositol [extracellular space] => ADP [cytosol] + H+ [cytosol] + Myo-Inositol [cytosol] + Phosphate [cytosol] | several | - | TM0418 and TM0419 and TM0420 and TM0421 | -
Lactose transport via ABC system (import) | ATP [cytosol] + H2O [cytosol] + Lactose [extracellular space] => ADP [cytosol] + H+ [cytosol] + Lactose [cytosol] + Phosphate [cytosol] | several | - | TM1194 and TM1196 and TM1197 and TM1198 and TM1199 | -
Potassium transport via uniport (facilitated diffusion) | Potassium [extracellular space] => Potassium [cytosol] | several | - | trkA and TM1089 | -
Sucrose transport in via ABC transport | ATP [cytosol] + H2O [cytosol] + Sucrose [extracellular space] => ADP [cytosol] + H+ [cytosol] + Phosphate [cytosol] + Sucrose [cytosol] | several | - | - | -
Sulfur diffusion | Sulfur [extracellular space] <=> Sulfur [cytosol] | several | - | S_0001 | -
Xanthine transport in via proton symport | H+ [extracellular space] + Xanthine [extracellular space] => H+ [cytosol] + Xanthine [cytosol] | several | - | - | -
Xanthosine transport in via proton symport | H+ [extracellular space] + Xanthosine [extracellular space] <=> H+ [cytosol] + Xanthosine [cytosol] | several | - | - | -
Raffinose transport via ABC system (import) | ATP [cytosol] + H2O [cytosol] + Raffinose [extracellular space] => ADP [cytosol] + H+ [cytosol] + Phosphate [cytosol] + Raffinose [cytosol] | several | - | TM1204 and TM1203 and TM1202 | -
Spermidine transport via ABC system | ATP [cytosol] + H2O [cytosol] + Spermidine [extracellular space] => ADP [cytosol] + H+ [cytosol] + Phosphate [cytosol] + Spermidine [cytosol] | several | 3.6.3.31 | TM1376 and TM1377 and TM1378 and TM1375 | -
Trehalose  transport via ABC system | ATP [cytosol] + H2O [cytosol] + Trehalose [extracellular space] => ADP [cytosol] + H+ [cytosol] + Phosphate [cytosol] + Trehalose [cytosol] | several | - | TM1839 and TM_1837 and TM1836 | -
Phosphate transport via ABC system | ATP [cytosol] + H2O [cytosol] + Phosphate [extracellular space] => ADP [cytosol] + H+ [cytosol] + 2 Phosphate [cytosol] | several | 3.6.3.27 | TM1262 and TM1261 and TM1263 and TM1264 | -
Phosphate reversible transport via symport | H+ [extracellular space] + Phosphate [extracellular space] => H+ [cytosol] + Phosphate [cytosol] | several | - | TM0261 or TM0917 | -
D-ribose transport via ABC system | ATP [cytosol] + H2O [cytosol] + D-Ribose [extracellular space] => ADP [cytosol] + H+ [cytosol] + Phosphate [cytosol] + D-Ribose [cytosol] | several | 3.6.3.17 | TM0956 and TM0958 and TM0955 and TM0959 | -
Inorganic diphosphatase (sodium translocation) | H2O [cytosol] + Sodium [cytosol] + Diphosphate [cytosol] => H+ [cytosol] + Sodium [extracellular space] + 2 Phosphate [cytosol] | several | - | hppA | -
L-valine transport via ABC system | ATP [cytosol] + H2O [cytosol] + L-Valine [extracellular space] => ADP [cytosol] + H+ [cytosol] + Phosphate [cytosol] + L-Valine [cytosol] | several | - | TM1139 and TM1138 and TM1136 and TM1135 and TM1137 | -
L-rhamnose transport (ATP-dependent) | ATP [cytosol] + H2O [cytosol] + L-Rhamnose [extracellular space] => ADP [cytosol] + H+ [cytosol] + Phosphate [cytosol] + L-Rhamnose [cytosol] | several | - | TM1067 and TM1066 and TM1065 and TM1064 and TM1063 | -
Putrescine transport via ABC system | ATP [cytosol] + H2O [cytosol] + Putrescine [extracellular space] => ADP [cytosol] + H+ [cytosol] + Phosphate [cytosol] + Putrescine [cytosol] | several | 3.6.3.31 | TM1376 and TM1377 and TM1378 and TM1375 | -
Maltotetraose transport via ABC system | ATP [cytosol] + H2O [cytosol] + Maltotetraose [extracellular space] => ADP [cytosol] + H+ [cytosol] + Maltotetraose [cytosol] + Phosphate [cytosol] | several | 3.6.3 | TM1204 and TM1203 and TM1202 | -
Maltose transport via ABC system | ATP [cytosol] + H2O [cytosol] + Maltose [extracellular space] => ADP [cytosol] + H+ [cytosol] + Maltose [cytosol] + Phosphate [cytosol] | several | 3.6.3.19 | (TM1204 and TM1203 and TM1202) or (TM1839 and TM_1837 and TM1836) | -
Mannobiose transport via ABC transporter | ATP [cytosol] + H2O [cytosol] + Mannobiose (beta-1,4) [extracellular space] => ADP [cytosol] + H+ [cytosol] + Mannobiose (beta-1,4) [cytosol] + Phosphate [cytosol] | several | - | (TM1223 and TM1222 and TM1221 and TM1220 and TM1219) or (TM1226 and TM1222 and TM1221 and TM1220 and TM1219) | -
L-threonine transport via ABC system | ATP [cytosol] + H2O [cytosol] + L-Threonine [extracellular space] => ADP [cytosol] + H+ [cytosol] + Phosphate [cytosol] + L-Threonine [cytosol] | several | - | TM1139 and TM1138 and TM1136 and TM1135 and TM1137 | -
Mannotriose transport via ABC transporter | ATP [cytosol] + H2O [cytosol] + Mannotriose (beta-1,4) [extracellular space] => ADP [cytosol] + H+ [cytosol] + Mannotriose (beta-1,4) [cytosol] + Phosphate [cytosol] | several | - | TM1226 and TM1222 and TM1221 and TM1220 and TM1219 | -
Mannotetraose transport via ABC transporter | ATP [cytosol] + H2O [cytosol] + Mannotetraose [extracellular space] => ADP [cytosol] + H+ [cytosol] + Mannotetraose [cytosol] + Phosphate [cytosol] | several | - | TM1226 and TM1222 and TM1221 and TM1220 and TM1219 | -
Uracil transport via facilated diffusion | Uracil [extracellular space] <=> Uracil [cytosol] | several | - | TM0819 | -
Xylotriose ABC transport | ATP [cytosol] + H2O [cytosol] + Xylotriose [extracellular space] => ADP [cytosol] + H+ [cytosol] + Phosphate [cytosol] + Xylotriose [cytosol] | several | - | TM0071 and TM0072 and TM0073 and TM0074 and TM0075 | -
Xylobiose ABC transport | ATP [cytosol] + H2O [cytosol] + Xylobiose [extracellular space] => ADP [cytosol] + H+ [cytosol] + Phosphate [cytosol] + Xylobiose [cytosol] | several | - | TM0071 and TM0072 and TM0073 and TM0074 and TM0075 | -
Oligo-xylan ABC transport | ATP [cytosol] + H2O [cytosol] + Xylan (4 backbone units, 1 glcur side chain) [extracellular space] => ADP [cytosol] + H+ [cytosol] + Phosphate [cytosol] + Xylan (4 backbone units, 1 glcur side chain) [cytosol] | several | - | (TM0071 and TM0072 and TM0073 and TM0074 and TM0075) or (TM0060 and TM0056 and TM0057 and TM0058 and TM0059) | -
D-xylose transport via ABC system | ATP [cytosol] + H2O [cytosol] + D-Xylose [extracellular space] => ADP [cytosol] + H+ [cytosol] + Phosphate [cytosol] + D-Xylose [cytosol] | several | - | (TM0112 and TM0114 and TM0115) or (TM0071 and TM0072 and TM0073 and TM0074 and TM0075) or (TM0060 and TM0056 and TM0057 and TM0058 and TM0059) | -
Zinc transport via ABC system | ATP [cytosol] + H2O [cytosol] + Zinc [extracellular space] => ADP [cytosol] + H+ [cytosol] + Phosphate [cytosol] + Zinc [cytosol] | several | 3.6.3.5 | TM0123 and TM0125 and TM0124 | -